Curated chemical-gene interactions, Comparative Toxicogenomics Database
Organism: Homo sapiens

Interactions in context:
- DHFR protein polymorphism results in decreased susceptibility to the compound (PMID 12872145)

Compound: Folic Acid Antagonists (MeSH D005493)
